Reaction catalysed:
- holo-[cytochrome c] = apo-[cytochrome c] + heme b
Rhea reactions: holo-[cytochrome c] = apo-[cytochrome c] + heme b (RHEA:22648)

Swiss-Prot proteins (13 in 11 organisms):
- Bos taurus (Bovine): HCCS (A5PJG7)
- Caenorhabditis elegans: cchl-1 (P53703)
- Candida albicans (strain WO-1) (Yeast): CYC3 (P53700)
- Dictyostelium discoideum (Social amoeba): cchl (Q552W5)
- Gallus gallus (Chicken): HCCS (Q5F339)
- Homo sapiens (Human): HCCS (P53701)
- Mus musculus (Mouse): Hccs (P53702)
- Neurospora crassa (strain ATCC 24698 / 74-OR23-1A / CBS 708.71 / DSM 1257 / FGSC 987): cyt-2 (P14187)
- Saccharomyces cerevisiae (strain ATCC 204508 / S288c) (Baker's yeast): CYC3 (P06182), CYT2 (Q00873)
- Schizosaccharomyces pombe (strain 972 / ATCC 24843) (Fission yeast): SPBC26H8.12 (O74794), SPAC24C9.02c (O13962)
- Thermochaetoides thermophila (strain DSM 1495 / CBS 144.50 / DAOM 24625 / IMI 039719) (Chaetomium thermophilum): CTHT_0020930_2 (P9WES7)

This is EC 4.4.1.17, holocytochrome-c synthase.
Other names: cytochrome c heme-lyase; cytochrome c synthase
Class: Lyases (EC 4.-.-.-) > Carbon-sulfur lyases (EC 4.4.-.-) > Carbon-sulfur lyases (EC 4.4.1.-)
Comments:
- In the reverse direction, the enzyme catalyzes the attachment of heme to two cysteine residues in the protein, forming thioether links.
